Organism: Homo sapiens
Location: Membrane; Multi-pass membrane protein
General function: Involved in ion channel activity
Specific function: Thought to form a receptor-activated non-selective calcium permeant cation channel. Probably is operated by a phosphatidylinositol second messenger system activated by receptor tyrosine kinases or G-protein coupled receptors. Seems to be also activated by intracellular calcium store depletion
Domains: Ion_trans (PF00520), TRP_2 (PF08344)

Associated metabolites:
Calcium

Gene Ontology:
Component: cell part; membrane; integral to membrane; membrane part; intrinsic to membrane
Function: calcium channel activity; cation channel activity; ion channel activity; ion transmembrane transporter activity; substrate-specific transmembrane transporter activity; transmembrane transporter activity; transporter activity
Process: cation transport; ion transport; transport; transmembrane transport; di-, tri-valent inorganic cation transport; divalent metal ion transport; calcium ion transport; establishment of localization

References:
PMID 15489334, PMID 7568191, PMID 15757897, PMID 17850865, PMID 7589464, PMID 8663995, PMID 10766822, PMID 11139478, PMID 12032305, PMID 19945390

Protein: Short transient receptor potential channel 1 (gene TRPC1, UniProt P48995, HMDBP08075, locus 3q23); also called TRP-1, Transient receptor protein 1, TrpC1